Reaction: NADH (MNXM10) + ubiquinone-10 (MNXM1364539) + H(+) (MNXM1) = ubiquinol-10 (MNXM1108515) + NAD(+) (MNXM8)
Mass and charge balanced.
Compounds:
- NADH (MNXM10; chebi:57945), C21H27N7O14P2, charge -2, SMILES NC(=O)C1=CN([C@@H]2O[C@H](COP(=O)([O-])OP(=O)([O-])OC[C@H]3O[C@@H](N4C=NC5=C4N=CN=C5N)[C@H](O)[C@@H]3O)[C@@H](O)[C@H]2O)C=CC1
- ubiquinone-10 (MNXM1364539; chebi:46245), C59H90O4, charge 0, SMILES COC1=C(OC)C(=O)C(C/C=C(\C)CC/C=C(\C)CC/C=C(\C)CC/C=C(\C)CC/C=C(\C)CC/C=C(\C)CC/C=C(\C)CC/C=C(\C)CC/C=C(\C)CCC=C(C)C)=C(C)C1=O
- H(+) (MNXM1; mnx:PROTON), H, charge 1, SMILES [H+]
- ubiquinol-10 (MNXM1108515; chebi:64183), C59H92O4, charge 0, SMILES COC1=C(O)C(C)=C(C/C=C(\C)CC/C=C(\C)CC/C=C(\C)CC/C=C(\C)CC/C=C(\C)CC/C=C(\C)CC/C=C(\C)CC/C=C(\C)CC/C=C(\C)CCC=C(C)C)C(O)=C1OC
- NAD(+) (MNXM8; chebi:57540), C21H26N7O14P2, charge -1, SMILES NC(=O)C1=CC=C[N+]([C@@H]2O[C@H](COP(=O)([O-])OP(=O)([O-])OC[C@H]3O[C@@H](N4C=NC5=C4N=CN=C5N)[C@H](O)[C@@H]3O)[C@@H](O)[C@H]2O)=C1

The same reaction in each source database:
- BiGG: Nicotinamide adenine dinucleotide + Ubiquinol-10 = H+ + Nicotinamide adenine dinucleotide - reduced + Ubiquinone-10
- Rhea: ubiquinone-10 + NADH + H(+) = ubiquinol-10 + NAD(+)
- ModelSEED: NADH + H+ + Ubidecarenone = NAD + ubiquinol(10)
- VMH: h + Nicotinamide adenine dinucleotide - reduced + ubiquinone-10 => Nicotinamide adenine dinucleotide + Ubiquinol-10

Names: Thioredoxin (ubiquinone 10) reductase (NADH); dihydronicotinamide adenine dinucleotide-coenzyme Q reductase; Complex I dehydrogenase; DPNH-coenzyme Q reductase; DPNH-ubiquinone reductase; DT-diaphorase; NAD(P)H dehydrogenase; NAD(P)H dehydrogenase (quinone); NAD(P)H menadione reductase; NAD(P)H-quinone dehydrogenase; NAD(P)H-quinone oxidoreductase; NAD(P)H2 dehydrogenase (quinone); NAD(P)H: (quinone-acceptor)oxidoreductase; NAD(P)H: menadione oxidoreductase; NAD(P)H:(quinone-acceptor) oxidoreductase; NAD(P)H:quinone oxidoreductase; NADH coenzyme Q1 reductase; NADH dehydrogenase (ubiquinone); NADH-CoQ oxidoreductase; NADH-CoQ reductase; NADH-DEHYDROG-A-RXN.c.metaexp.CPD-9958_UBIQUINONE-10; NADH-Q6 oxidoreductase; NADH-coenzyme Q oxidoreductase; NADH-coenzyme Q reductase; NADH-menadione reductase; NADH-ubiquinone oxidoreductase; NADH-ubiquinone reductase; NADH-ubiquinone-1 reductase; NADH2 dehydrogenase (ubiquinone); NADH:ubiquinone oxidoreductase; NADH:ubiquinone oxidoreductase complex; NADH:ubiquinone reductase (H+-translocating); NQO1; QR1; Type I dehydrogenase; Ubiquinone reductase; coenzyme Q reductase; complex 1 dehydrogenase; complex I (NADH:Q1 oxidoreductase); complex I (electron transport chain)
EC numbers: 1.6.5.2 (NAD(P)H dehydrogenase (quinone)); 1.6.5.3 (Transferred entry: 7.1.1.2)
Source identifiers: BiGG TRDR3, Rhea 61984, ModelSEED rxn36773, ModelSEED rxn36775, ModelSEED rxn36778, ModelSEED rxn36923, ModelSEED rxn38900, VMH TRDR3
MetaNetX MNXR104923
